snRNP Assembly

Organism: Homo sapiens
Source: Reactome R-HSA-191859; GO: spliceosomal snRNP assembly (GO:0000387)

Part of: Non-coding RNA Metabolism

Small nuclear ribonucleoproteins (snRNPs) are crucial for pre-mRNA processing to mRNAs. Each snRNP contains a small nuclear RNA (snRNA) and an extremely stable core of seven Sm proteins. The U6 snRNA differs from the other snRNAs; it binds seven Sm-like proteins and its assembly does not involve a cytoplasmic phase. The snRNP biogenesis pathway for all of the other snRNAs is complex, involving nuclear export of snRNA, Sm-core assembly in the cytoplasm and re-import of the mature snRNP. The assembly of the snRNA:Sm-core is carried out by the survival of motor neurons (SMN) complex. The SMN complex stringently scrutinizes RNAs for specific features that define them as snRNAs and binds the RNA-binding Sm proteins.
Evidence (PubMed): 15130578

Steps in order:

1. Loading and methylation of Sm proteins onto SMN Complexes
The survival of motor neurons (SMN) complex binds to Sm proteins and small nuclear RNAs (snRNAs) in the cytoplasm. Sm is part the SMN multiprotein complex that contains Gemins 2 – 7, including the DEAD-box RNA helicase Gemin3. The binding of the SMN complex to the snRNAs depends on the presence of specific, high-affinity (nanomolar) binding domains in the snRNAs. The SMN complex binds the Sm proteins through the Sm domains interaction with the Gemins, the TUDOR domain, and through unique arginine- and glycine-rich (RG) domains found in three of these, SmB, SmD1 and SmD3. The association with RG domains is strongly enhanced by the post-translational symmetric dimethylation of specific arginines in these domains, a process that is carried out by the methylosome (JBP1 or PRMT5) complex.
Reaction: SNRPD2 + 2xMe-SNRPD3 + SNRPE + SMN complex + SNRPD1 + SNRPF + SNRPG + SNRPB + SAM => SMN:SM protein complex
Takes place in: cytosol
Catalyst: Methylosome, protein-arginine N-methyltransferase activity (EC 2.1.1)
Where:
  2xMe-SNRPD3: with 2 x monomethylated residue
  SMN complex = complex of 2 GEMIN2, 2 GEMIN6, 2 GEMIN7, 2 GEMIN4, 2 SMN1, GEMIN8, 2 DDX20, 2 GEMIN5
  SAM = S-adenosyl-L-methionine zwitterion
  SMN:SM protein complex = complex of SMN complex, snRNP Sm core complex
  snRNP Sm core complex = complex of SNRPD2, 2xMe-SNRPD3, SNRPE, 2xMe-SNRPB, 2xMe-SNRPD1, SNRPF, SNRPG
  2xMe-SNRPB: with symmetric dimethyl-L-arginine at 108, symmetric dimethyl-L-arginine at 112
  2xMe-SNRPD1: with 2 x monomethylated residue
  Methylosome = complex of WDR77, CLNS1A, PRMT5
Evidence (PubMed): 12065586, 11714716, 11715014, 10851237, 9323130, 10747894, 11748230, 10601333, 11720283, 10725331, 9323129
Followed by: step 3

2. Nuclear export of snRNA transcripts
The snRNAs, except U6 snRNA, are transcribed by RNA polymerase II, co-transcriptionally capped and exported rapidly to the cytoplasm in association with a cap-binding complex and the export factor PHAX.
Reaction: m7G capped snRNA:CBC:PHAX complex [nucleoplasm] => Cap Binding Complex (CBC) [cytosol] + m7G capped Spliceosomal snRNA [cytosol] + PHAX [cytosol]
Positive regulators: Nuclear Pore Complex (NPC) [nuclear envelope]
Where:
  m7G capped snRNA:CBC:PHAX complex = complex of m7G cap, Cap Binding Complex (CBC), PHAX
  m7G cap = 7-methylguanosine 5'-phosphate(1+)
  Cap Binding Complex (CBC) = complex of NCBP2, NCBP1
  m7G capped Spliceosomal snRNA = complex of Spliceosome snRNAs, m7G cap
  Spliceosome snRNAs = any of U1 snRNA (V00590), U2 snRNA (X59360), U4 snRNA (X59361), U5 snRNA (X04293), U6 snRNA (X59362)
  Nuclear Pore Complex (NPC) = complex of 16 NUP210, 32 Nup107-160 complex, 32 Nup62 Complex, 32 Nup93 complex, 16 Tpr, 16 POM121, 32 Nup50, 8 Nup153, 8 AAAS(1-546), 8 Nup214, 48 RAE1, 8 NUP98, 16 Nup188, 8 RANBP2, 16 NUPL2 (NUP42), 32 NDC1, 32 Nup88, 16 SEH1L-2
  Nup107-160 complex = complex of Nup107, SEC13, NUP98-5, Nup37, Nup133, SEH1L-1, Nup85, Nup160, Nup43
  Nup62 Complex = complex of Nup62, Nup54, NUP58
  NUP58 = any of NUP58-1, NUP58-2
  Nup93 complex = complex of Nup93, NUP35, Nup205, Nup155
  POM121 = any of POM121, POM121C
  NUP98 = any of NUP98-4, NUP98-3
Evidence (PubMed): 11333016
Followed by: step 3

3. snRNP complex assembly
To facilitate snRNP assembly, the SMN complex must bring together the Sm proteins and a Sm-site-containing snRNA. The SMN:Sm protein complex binds to the m7G capped snRNAs in the cytoplasm.
SARS-CoV-2 nonstructural protein 16 (nsp16) binds to the 5′ splice site recognition sequence of U1 snRNA and the branchpoint recognition site of U2 snRNA, both parts of the spliceosome, disrupting global mRNA splicing (Banerjee et al, 2020).
Reaction: m7G capped Spliceosomal snRNA + SMN:SM protein complex => Spliceosomal m7G capped snRNAs with SMN:SM protein complex bound
Takes place in: cytosol
Negative regulators: U1 snRNA:nsp16 [nucleoplasm] (active unit: pp1ab-nsp16 (rep)(6799-7096)) | U2 snRNA:nsp16 [nucleoplasm] (active unit: pp1ab-nsp16 (rep)(6799-7096))
Where:
  Spliceosomal m7G capped snRNAs with SMN:SM protein complex bound = complex of m7G capped Spliceosomal snRNA, SMN:SM protein complex
  U1 snRNA:nsp16 = complex of U1 snRNA (V00590), pp1ab-nsp16 (rep)(6799-7096)
  U2 snRNA:nsp16 = complex of U2 snRNA (X59360), pp1ab-nsp16 (rep)(6799-7096)
Evidence (PubMed): 33080218, 10556282, 9845364, 12441251
Followed by: step 4

4. snRNA Cap hypermethylation
The snRNA:SMN:SM protein complex is engaged by a hypermethylase that hypermethylates the snRNA cap from
m7G (7-methylguanosine) to m3G (2,2,7-trimethylguanosine).
Reaction: Spliceosomal m7G capped snRNAs with SMN:SM protein complex bound => Spliceosomal m3G capped snRNAs with SMN:SM protein complex bound
Takes place in: cytosol
Catalyst: TGS1, RNA methyltransferase activity (EC 2.1.1)
Where:
  Spliceosomal m3G capped snRNAs with SMN:SM protein complex bound = complex of m3G capped Spliceosomal snRNA, SMN:SM protein complex
  m3G capped Spliceosomal snRNA = complex of m3G cap, Spliceosome snRNAs
  m3G cap = 3-methylguanine
Evidence (PubMed): 12776181, 11983179, 8196654, 2944599
Followed by: step 5

5. snRNP:Snurportin complex formation
The nuclear import signal has two parts; Cap hypermethylation triggers nuclear import via snurportin1 binding and by receptor recognition of the Sm proteins. Snurportin1 (SPN) is an adaptor that links the assembled snRNP to the nuclear transport machinery, recruiting importin beta for nuclear import. The import receptor that recognizes the Sm proteins is not yet known.
Reaction: Spliceosomal m3G capped snRNAs with SMN:SM protein complex bound + SNUPN => Spliceosomal m3G capped snRNA:SMN:SM:Snurportin complex
Takes place in: cytosol
Where:
  Spliceosomal m3G capped snRNA:SMN:SM:Snurportin complex = complex of SNUPN, m3G capped Spliceosomal snRNA, SMN:SM protein complex
Evidence (PubMed): 12776181, 12095920, 9670026
Followed by: step 6

6. snRNP nuclear import and release
A properly assembled Sm core and the m3G cap structure are prerequisites for small nuclear ribonucleoprotein (snRNP) import into the nucleus. Once imported into the nucleus, the snRNPs are initially concentrated in Cajal bodies (CBs), where there is further processing of the snRNAs plus binding of additional proteins, from CRBs they transit to "speckles", from where they are engaged for pre-mRNA splicing. The SMN complexes in the nucleus are found throughout the nucleoplasm but are particularly concentrated in Gems, the "twins" of the snRNP-rich CBs.
Reaction: Spliceosomal m3G capped snRNA:SMN:SM:Snurportin complex [cytosol] => SMN complex [nucleoplasm] + SNUPN [cytosol] + Spliceosomal m3G capped snRNA loaded with the SM complex [nucleoplasm]
Positive regulators: Nuclear Pore Complex (NPC) [nuclear envelope]
Where:
  Spliceosomal m3G capped snRNA loaded with the SM complex = complex of m3G capped Spliceosomal snRNA, snRNP Sm core complex
Evidence (PubMed): 10531003

Genes (58): AAAS, CLNS1A, DDX20, GEMIN2, GEMIN4, GEMIN5, GEMIN6, GEMIN7, GEMIN8, NCBP1, NCBP2, NDC1, NUP107, NUP133, NUP153, NUP155, NUP160, NUP188, NUP205, NUP210, NUP214, NUP35, NUP37, NUP42, NUP43, NUP50, NUP54, NUP58, NUP62, NUP85, NUP88, NUP93, NUP98, PHAX, POM121, POM121C, PRMT5, RAE1, RANBP2, SEC13, SEH1L, SMN1, SNRPB, SNRPD1, SNRPD2, SNRPD3, SNRPE, SNRPF, SNRPG, SNUPN, TGS1, TPR, V00590, WDR77, X04293, X59360, X59361, X59362
Severe acute respiratory syndrome coronavirus 2 genes: rep